SynGO synapse annotation of Prkn
GO-CAM causal activity model. Organism: Rattus norvegicus.
Rationale: Fig.3: "Parkin immunoreactivity in neurons" - "Parkin immunoreactivity was also detected in dendrites (arrows in B) and nerve terminals (arrowhead in B) at the level a symmetric synapse on the upper part of the nerve terminal. Within these cellular compartments, Parkin immunoreactivity was also associated with synaptic vesicles (arrow in B), where the staining appeared weaker, however. Furthermore, not all nerve terminals were Parkin immunopositive." - "In Parkin-immunostained terminals, labeling was present in the pre- and post-synaptic elements of the synapse (Fig. 3B). Yet, staining intensity was lower in pre-synaptic elements than in post-synaptic elements.". Experimental description: - "Parkin in the rat brain"
Gene products: Prkn

Annotated activities:
1. activity of Prkn [electron microscopy, immunodetection assay: PMID 15480834]
   occurs in: presynapse (part of dorsal plus ventral thalamus) [PMID 15480834]
2. activity of Prkn [electron microscopy, immunodetection assay: PMID 15480834]
   occurs in: presynapse (part of midbrain) [PMID 15480834]
3. activity of Prkn [electron microscopy, immunodetection assay: PMID 15480834]
   occurs in: presynapse (part of brainstem) [PMID 15480834]